CRL4-DCAF15 E3 ubiquitin ligase complex, CUL4B variant
Organism: Homo sapiens
Complex Portal accession: CPX-2765
Also called: DCX(DCAF15) complex; CLR4(DCAF15) complex
Assembly: Heteropentamer

E3 ubiquitin ligase which catalyzes the transfer of ubiquitin from an E2 enzyme to a substrate bound to a substrate receptor DCAF15. The complex acts as a regulator of the natural killer cell effector functions, possibly by mediating ubiquitination and degradation of cohesin complex (CPX-5989, CPX-5991, CPX-6082) subunits SMC1A (Q14683) and SMC3 (Q9UQE7) and/or the splicing factor RBM39 (Q14498).

Properties: The cullin protein (CUL4A/B) acts as an assembly factor that provides a scaffold for assembly of a RING box-domain protein (RBX1), the adaptor protein (DDB1) and a substrate receptor known as a DCAFs (DDB1 and Cullin4-Associated Factor) recruited by DDB1 which in turn recognize specific substrate proteins for ubiquitination. DDB1 uses one of its three beta-propeller domains to anchor to the N-terminal region of CUL4 whilst the other two form an interwoven double-propeller U-shaped fold which provide a binding surface for DCAF proteins. DDA1 may either facilitate substrate recruitment or modulate the overall topology of the fully assembled CRL4–substrate complex.

Gene Ontology: ubiquitin protein ligase activity (GO:0061630); ubiquitin binding (GO:0043130); Cul4B-RING E3 ubiquitin ligase complex (GO:0031465); regulation of natural killer cell activation (GO:0032814)

Components:
1. RBX1 (E3 ubiquitin-protein ligase RBX1, UniProt P62877), 1 copy
2. CUL4B (Cullin-4B, UniProt Q13620), 1 copy
3. DDB1 (DNA damage-binding protein 1, UniProt Q16531), 1 copy
4. DCAF15 (DDB1- and CUL4-associated factor 15, UniProt Q66K64), 1 copy
5. DDA1 (DET1- and DDB1-associated protein 1, UniProt Q9BW61), 1 copy

EC: 2.3.2.27
PDB structures: 6DSZ
Evidence: biological system reconstruction evidence based on inference from background scientific knowledge used in manual assertion (ECO:0005547)
References: PMID 31693911, PMID 30564455, PMID 31693891